Complement cascade
Potential Biomarkers in Systemic Lupus Erythematosus. Yujie Song, et al. JMA J. 2025 Jul 7;8(3). PMC12328262, F2

The complement cascade.The complement cascade can be initiated in three pathways, which are respectively described as the classical pathway, lectin pathway, and alternative pathway. The C3 convertase produced by each pathway promotes the degradation of C3. The C3b fragment sequentially constitutes the C5 convertase and participates in the following processes. The C3b fragment is quickly degraded to smaller fragments after its deposition, mediated by complement factor I and cofactors.Abbreviations: Ag: antigen; Ab: antibody; CR1: complement receptor 1; MASP: mannose-binding lectin-associated serine protease

Candidate Homo sapiens genes, from OCR of the figure and alias matching: C2, C3, C5
